Glutathione biosynthesis in Hahella chejuensis (strain KCTC 2396)

Class: Sulfur metabolism

Sub-pathway: glutathione from L-cysteine and L-glutamate
Step 1 of 2: Glutamate--cysteine ligase, gene gshA (HCH_06422), UniProt Q2S8F7, EC 6.3.2.2
  L-cysteine + L-glutamate + ATP = gamma-L-glutamyl-L-cysteine + ADP + phosphate + H(+) [RHEA:13285]
  Evidence for the pathway: by sequence model
